Organism: Homo sapiens
Category: Metabolite Pathway / Metabolic

## Summary
Brompheniramine is a drug that is not metabolized by the human body as determined by current research and biotransformer analysis. Brompheniramine passes through the liver and is then excreted from the body mainly through the kidney.

## Proteins
Solute carrier organic anion transporter family member 1B1 (SLCO1B1, Q9Y6L6)

## Compounds and other labels in the diagram
Brompheniramine; Liver

## References
PMID 29126136, PMID 10358072, PMID 10601278, PMID 10644574

Pathway: Brompheniramine Drug Metabolism (SMP0130833, PW132501)